Kinetic measurements of one enzymatic reaction
Homo sapiens: indoleamine 2,3-dioxygenase (EC 1.13.11.52), IDO1 (P14902). Source: The role of serine 167 in human indoleamine 2,3-dioxygenase: a comparison with tryptophan 2,3-dioxygenase (PMID 18370410).
  forward direction
Homo sapiens: indoleamine 2,3-dioxygenase (EC 1.13.11.52), IDO1 (P14902). Source: Inhibitory substrate binding site of human indoleamine 2,3-dioxygenase (PMID 19737010).
  forward direction
Homo sapiens: indoleamine 2,3-dioxygenase (EC 1.13.11.52), IDO1 (P14902). Source: Spectroscopic studies of ligand and substrate binding to human indoleamine 2,3-dioxygenase (PMID 20476772).
  forward direction
Oryctolagus cuniculus: indoleamine 2,3-dioxygenase (EC 1.13.11.52), G1SJI2. Source: Indoleamine 2,3-dioxygenase. Equilibrium studies of the tryptophan binding to the ferric, ferrous, and CO- bound enzymes (PMID 7354029).
  forward direction; tissue meningioma cell

Reaction: L-Tryptophan + Fe3+ + Heme + Indoleamine 2,3-dioxygenase <-> Enzyme-ferric Fe(III) heme-Tryptophan complex (SABIO-RK)